MNXR146604: L-Tryptophan -tRNA(Trp) ligase (AMP-forming)

Reaction: diphosphate (MNXM11) + AMP (MNXM728294) + L-Tryptophanyl-tRNA(Trp) (MNXM741203) = ATP (MNXM3) + L-tryptophan (MNXM741553) + a tRNATrp (MNXM90755)
Not balanced or not checked.
EC numbers: 6.1.1.2 (tryptophan--tRNA ligase)

The same reaction in each source database:
- ModelSEED rxn06448 (L-Tryptophan -tRNA(Trp) ligase (AMP-forming); R03664; Tryptophanyl-tRNA synthetase; tryptophan--trna ligase): ATP + L-Tryptophan + tRNA(Trp) = PPi + AMP + H+ + L-Tryptophanyl-tRNA(Trp)
- ModelSEED rxn30443 (Tryptophanyl-tRNA synthetase, mitochondrial; L-Tryptophan -tRNA(Trp) ligase (AMP-forming); TRPTRSm; Tryptophanyl-tRNA synthetase; tryptophan--trna ligase): ATP + L-Tryptophan + tRNA(Trp) = PPi + AMP + H+ + L-Tryptophanyl-tRNA(Trp)
